# U2 small nuclear ribonucleoprotein auxiliary factor complex
Organism: Schizosaccharomyces pombe 972h-
Complex Portal accession: CPX-26642
Also called: U2AF complex
Assembly: Heterodimer

Ribonucleoprotein complex that recognizes an consensus AG-dinucleotide at the splice site junction and a preceding polypyrimidine tract and recruits the U2 small nuclear ribonucleoprotein particle (snRNP) of the spliceosome during the removal of intervening sequences (introns) separating protein-coding regions within pre-mRNAs.

Properties: Two zinc-fingers of U2AF form a single RNA-binding site.

Gene Ontology: pre-mRNA 3'-splice site binding (GO:0030628); U2AF complex (GO:0089701); spliceosomal complex (GO:0005681); mRNA splicing, via spliceosome (GO:0000398)

Components:
- prp2 (Splicing factor U2AF 59 kDa subunit, UniProt P36629), 1 copy
- SPAP8A3.06 (Splicing factor U2AF 23 kDa subunit, UniProt Q09176), 1 copy

PDB structures: 4YH8, 7C06
Evidence: physical interaction evidence used in manual assertion (ECO:0000353); intact:EBI-67125604
References: PMID 26215567, PMID 32958768